Text mining of the figure suggests these Homo sapiens genes: HBEGF, EGF, IL33

Caption: EGF signalling pathways in the intestinal crypt and potential therapeutic targets. EGF: EGF stimulates the EGF receptor (ERBB), initiating the mitogen-activated protein kinase (MAPK) cascade. This cascade leads to the phosphorylation of various nuclear targets by ERK, which promotes cell proliferation and inhibits apoptosis. Simultaneously, EGF signaling enhances the interaction between phosphocarnosine 3-kinase (PI3K) and converts PIP2 to PIP3. Furthermore, the activated EGF receptor complex recruits Janus kinases (JAKs). The potential targets and their mechanisms of action have been marked with pink boxes
Paper: Pathways regulating intestinal stem cells and potential therapeutic targets for radiation enteropathy. Si-Min Chen, et al. Mol Biomed. 2024 Dec;5(NA). PMC11467144, F5
Pathway figure: EGF signalling pathways in the intestinal crypt and potential therapeutic targets
